L-Arabinitol 5-phosphate
KEGG compound C03509

## Properties
  Formula: C5H13O8P
  Exact mass: 232.0348
  Mol weight: 232.1257

## Cross-references
  PubChem: 6319
  ChEBI: 28455
  NIKKAJI: J2.742.928I
